Type: peptide

Targets:
1. AMY3 receptor [CALCR|RAMP3] (agonist, non-selective; pIC50 9.8; human; PMID 34288673)
2. AMY3 receptor [CALCR|RAMP3] (agonist, non-selective; pEC50 9.5; human; PMID 34288673)
3. CT receptor [CALCR] (agonist, non-selective; pIC50 9.6; human; PMID 34288673)
4. CT receptor [CALCR] (agonist, non-selective; pEC50 9.5; human; PMID 34288673)

Ligand: cagrilintide